MNXR152928: O3-acetyl-L-serine:thiosulfate 2-amino-2-carboxyethyltransferase (reducing, L-cysteine-forming)

Reaction: thiosulfate + O-acetyl-L-serine + Thioredoxin = 2 H(+) + acetate + sulfite + Thioredoxin disulfide + L-cysteine
Mass and charge balanced.
EC numbers: 2.5.1.47 (cysteine synthase); 2.5.1.49 (O-acetylhomoserine aminocarboxypropyltransferase)

The same reaction in each source database:
- KEGG R04859 (O3-acetyl-L-serine:thiosulfate 2-amino-2-carboxyethyltransferase (reducing, L-cysteine-forming); O3-acetyl-L-serine acetate-lyase (thiosulfate-reducing, L-cysteine-forming)): O-Acetyl-L-serine + Thiosulfate + Thioredoxin + H+ <=> L-Cysteine + Sulfite + Thioredoxin disulfide + Acetate
